norajmaline N-methyltransferase
KEGG ortholog K27779
Symbol: NNMT
EC: 2.1.1.392

[Reactions catalysed]
  Norajmaline + S-Adenosyl-L-methionine <=> Ajmaline + S-Adenosyl-L-homocysteine (R05881)

[Pathways]
  Indole alkaloid biosynthesis (map00901)
  Metabolic pathways (map01100)
  Biosynthesis of secondary metabolites (map01110)

[Modules]
  Ajmaline biosynthesis, geissoschizine => ajmaline (M00979)

[Functional classification]
  Enzymes > 2. Transferases > 2.1  Transferring one-carbon groups > 2.1.1  Methyltransferases > 2.1.1.392  norajmaline N-methyltransferase

[References]
  Guo J et al. De novo biosynthesis of antiarrhythmic alkaloid ajmaline. Nat Commun 15:457 (2024) doi:10.1038/s41467-024-44797-z
